# hsa-miR-6741-3p

Organism: Mus musculus
Source: miRTarBase
Content: experimentally tested microRNA to target interactions; genes are those of the organism named

Weak evidence from HITS-CLIP聽, PMID 24038734 (1):
Fbxo6
